# ace-1, Protein ACE-1 (Caenorhabditis elegans)

Lipid-related gene in the LIPID MAPS Proteome Database (LMP007898). Gene ID 181706. UniProt P38433.

Synonyms: CELE_W09B12.1
EC Number: 3.1.1.7
KEGG pathways: Glycerophospholipid metabolism
GO function: acetylcholinesterase activity (IDA); cholinesterase activity (IBA); identical protein binding (IPI)
GO process: acetylcholine catabolic process (IDA); acetylcholine catabolic process in synaptic cleft (ISS); choline metabolic process (IBA); regulation of locomotion (IGI); synaptic transmission, cholinergic (IBA)
GO component: cell (IDA); cell junction (IEA); extracellular region (IDA); membrane (IDA); plasma membrane (IEA); synapse (IEA)
Domains: Acetylcholinesterase, tetramerisation domain; Alpha/Beta hydrolase fold; Carboxylesterase type B, active site; Carboxylesterase type B, conserved site; Carboxylesterase, type B; Cholinesterase